Source: MetaCyc pathway diagram

Processes:
1. H2O + 6G,6-kestotetraose => neokestose + D-fructofuranose
   catalysed by: fructan 6-exohydrolase [vacuole]
2. H2O + 1-kestotriose => D-fructofuranose + sucrose
   catalysed by: 1-FEH w1 (inhibited by sucrose [vacuole]); 1-FEH w2 (inhibited by sucrose [vacuole])
3. a levan + H2O => sucrose + D-fructofuranose
   catalysed by: fructan 6 dehydrolase

Pathway name: fructan degradation

Identifier: PWY-862
